One lipid class (a kind of N-(fatty acyl)-amine), from SwissLipids.
SMILES: N1C=C(CCNC(*)=O)C2=C1C=CC(O)=C2

Name of this entry: N-fatty acyl-serotonin.